Pathway: L-histidine biosynthesis
Organism: Erythrobacter litoralis (strain HTCC2594)

Class: Amino-acid biosynthesis

Sub-pathway: L-histidine from 5-phospho-alpha-D-ribose 1-diphosphate
Step 2 of 9: Phosphoribosyl-ATP pyrophosphatase, gene hisE (ELI_09550), UniProt Q2N8I9, EC 3.6.1.31
  1-(5-phospho-beta-D-ribosyl)-ATP + H2O = 1-(5-phospho-beta-D-ribosyl)-5'-AMP + diphosphate + H(+) [RHEA:22828]
  Location: Cytoplasm
  Evidence for the pathway: by sequence model
Step 3 of 9: Phosphoribosyl-AMP cyclohydrolase, gene hisI (ELI_05885), UniProt Q2NAM2, EC 3.5.4.19
  1-(5-phospho-beta-D-ribosyl)-5'-AMP + H2O = 1-(5-phospho-beta-D-ribosyl)-5-[(5-phospho-beta-D-ribosylamino)methylideneamino]imidazole-4-carboxamide [RHEA:20049]
  Cofactors: Mg(2+), Zn(2+)
  Location: Cytoplasm
  Evidence for the pathway: by sequence model
Step 4 of 9: 1-(5-phosphoribosyl)-5-[(5-phosphoribosylamino)methylideneamino] imidazole-4-carboxamide isomerase, gene hisA (ELI_09560), UniProt Q2N8I7, EC 5.3.1.16
  1-(5-phospho-beta-D-ribosyl)-5-[(5-phospho-beta-D-ribosylamino)methylideneamino]imidazole-4-carboxamide = 5-[(5-phospho-1-deoxy-D-ribulos-1-ylimino)methylamino]-1-(5-phospho-beta-D-ribosyl)imidazole-4-carboxamide [RHEA:15469]
  Location: Cytoplasm
  Evidence for the pathway: by sequence model
Step 6 of 9: Imidazoleglycerol-phosphate dehydratase, gene hisB (ELI_09570), UniProt Q2N8I5, EC 4.2.1.19
  D-erythro-1-(imidazol-4-yl)glycerol 3-phosphate = 3-(imidazol-4-yl)-2-oxopropyl phosphate + H2O [RHEA:11040]
  Location: Cytoplasm
  Evidence for the pathway: by sequence model
Step 7 of 9: Histidinol-phosphate aminotransferase, gene hisC (ELI_11415), UniProt Q2N7G6, EC 2.6.1.9
  L-histidinol phosphate + 2-oxoglutarate = 3-(imidazol-4-yl)-2-oxopropyl phosphate + L-glutamate [RHEA:23744]
  Cofactors: pyridoxal 5'-phosphate
  Evidence for the pathway: by sequence model
